MNXR191540: tetrahydrodaidzein dehydratase

Reaction: a reduced two electron carrier + (3R,4S)-tetrahydrodaidzein = equol + Acceptor + H2O
Not balanced or not checked.

The same reaction in each source database:
- ModelSEED rxn23387 (tetrahydrodaidzein dehydratase; RXN-13102.c): (3R,4S)-tetrahydrodaidzein + Donor-H2 = H2O + Equol + Acceptor
